TEX29 (Homo sapiens): relations recorded in Comparative Toxicogenomics Database

TEX29 is affected by Aflatoxin B2 alpha [PMID 30157460]; Resveratrol [PMID 23557933]; aristolochic acid A [PMID 33212167]; benzo[a]pyrene [PMID 27901495, 30157460]; benzo[e]pyrene [PMID 30157460]; copper(II) sulfate [PMID 19549813]; methapyrilene [PMID 30157460]; paracetamol [PMID 22230336]; valproic acid [PMID 29154799].